Transport in Bacillus subtilis subsp. subtilis str. 168 (part 2 of 2)
Subsystem of iYO844, a genome-scale metabolic model of Bacillus subtilis subsp. subtilis str. 168. It holds 244 reactions and 232 genes.

reaction | equation | compartment | EC | gene rule | PMID
Phosphoenolpyruvate transport in via proton symport | H+ [extracellular space] + Phosphoenolpyruvate [extracellular space] ⇌ H+ [cytosol] + Phosphoenolpyruvate [cytosol] | several | - | - | -
N-Acetyl-D-glucosamine transport via PEP:Pyr PTS | N-Acetyl-D-glucosamine [extracellular space] + Phosphoenolpyruvate [cytosol] → N-Acetyl-D-glucosamine 6-phosphate [cytosol] + Pyruvate [cytosol] | several | - | nagP and ptsH and ptsI | -
Pyruvate transport in via proton symport | H+ [extracellular space] + Pyruvate [extracellular space] ⇌ H+ [cytosol] + Pyruvate [cytosol] | several | - | - | -
Arbutin transport via PEPPyr PTS | Arbutin [extracellular space] + Phosphoenolpyruvate [cytosol] → Arbutin 6-phosphate [cytosol] + Pyruvate [cytosol] | several | - | bglP and ptsH and ptsI | -
Galactitol transport via PEP:Pyr PTS | Galactitol [extracellular space] + Phosphoenolpyruvate [cytosol] → Galactitol 1-phosphate [cytosol] + Pyruvate [cytosol] | several | - | - | -
D-glucosamine transport via PEP:Pyr PTS | D-Glucosamine [extracellular space] + Phosphoenolpyruvate [cytosol] → D-Glucosamine 6-phosphate [cytosol] + Pyruvate [cytosol] | several | - | gamP and ptsH and ptsI | -
Maltose transport via PEP:Pyr PTS | Maltose [extracellular space] + Phosphoenolpyruvate [cytosol] → Maltose 6'-phosphate [cytosol] + Pyruvate [cytosol] | several | - | malP and ptsH and ptsI | -
Salicin transport via PEP:Pyr PTS | Phosphoenolpyruvate [cytosol] + Salicin [extracellular space] → Pyruvate [cytosol] + Salicin 6-phosphate [cytosol] | several | - | bglP and ptsH and ptsI | -
D-fructose transport via PEP:Pyr PTS | D-Fructose [extracellular space] + Phosphoenolpyruvate [cytosol] → D-Fructose 1-phosphate [cytosol] + Pyruvate [cytosol] | several | - | (levD and levE and levF and levG and ptsH and ptsI) or (fruA and ptsH and ptsI) | -
Cellobiose transport via PEPPyr PTS | Cellobiose [extracellular space] + Phosphoenolpyruvate [cytosol] → 6-Phospho-beta-D-glucosyl-(1,4)-D-glucose [cytosol] + Pyruvate [cytosol] | several | - | (ptsH and ptsI and ywbA) or (ptsH and ptsI and gmuB and gmuA and gmuC) or (licA and licB and licC and ptsH and ptsI) | -
D-glucose transport via PEP:Pyr PTS | D-Glucose [extracellular space] + Phosphoenolpyruvate [cytosol] → D-Glucose 6-phosphate [cytosol] + Pyruvate [cytosol] | several | - | ptsG and ptsH and ptsI | -
D-mannose transport via PEP:Pyr PTS | D-Mannose [extracellular space] + Phosphoenolpyruvate [cytosol] → D-Mannose 6-phosphate [cytosol] + Pyruvate [cytosol] | several | - | manP and ptsH and ptsI | -
Mannitol transport via PEP:Pyr PTS | D-Mannitol [extracellular space] + Phosphoenolpyruvate [cytosol] → D-Mannitol 1-phosphate [cytosol] + Pyruvate [cytosol] | several | - | mtlA and ptsH and ptsI | -
Sucrose transport via PEP:Pyr PTS | Phosphoenolpyruvate [cytosol] + Sucrose [extracellular space] → Pyruvate [cytosol] + Sucrose 6-phosphate [cytosol] | several | - | (ptsH and ptsI and sacP) or (ptsH and ptsI and murP) | -
Trehalose transport via PEP:Pyr PTS | Phosphoenolpyruvate [cytosol] + Trehalose [extracellular space] → Pyruvate [cytosol] + Alpha,alpha'-Trehalose 6-phosphate [cytosol] | several | 2.7.1.69 | ptsH and ptsI and treP | -
L lysine transport out via proton antiport reversible | H+ [extracellular space] + L-Lysine [cytosol] ⇌ H+ [cytosol] + L-Lysine [extracellular space] | several | - | yisU | -
Manganese transport via ABC system | ATP [cytosol] + H2O [cytosol] + Manganese [extracellular space] → ADP [cytosol] + H+ [cytosol] + Manganese [cytosol] + Phosphate [cytosol] | several | 3.6.3.35 | mntA and mntB and mntC and mntD | -
Manganese transport in via proton symport | H+ [extracellular space] + Manganese [extracellular space] → H+ [cytosol] + Manganese [cytosol] | several | - | mntH | -
Molybdate transport via ABC system | ATP [cytosol] + H2O [cytosol] + Molybdate [extracellular space] → ADP [cytosol] + H+ [cytosol] + Molybdate [cytosol] + Phosphate [cytosol] | several | 3.6.3.29 | yvgK and modA and modB | -
Maltose transport via ABC system | ATP [cytosol] + H2O [cytosol] + Maltose [extracellular space] → ADP [cytosol] + H+ [cytosol] + Maltose [cytosol] + Phosphate [cytosol] | several | 3.6.3.19 | (mdxE and mdxF and mdxG) or (ganS and ganP and ganQ) or (msmG and msmF and msmE) | -
Namalate symporter | L-Malate [extracellular space] + Sodium [extracellular space] → L-Malate [cytosol] + Sodium [cytosol] | several | - | maeN | -
Sodium proton antiporter  HNA is 11 | H+ [extracellular space] + Sodium [cytosol] → H+ [cytosol] + Sodium [extracellular space] | several | - | mrpA or khtU or mrpB or mrpC or mrpD or mrpE or mrpF or mrpG or nhaC or nhaK or kefQ | -
Sodium transport out via ABC system | ATP [cytosol] + H2O [cytosol] + Sodium [cytosol] → ADP [cytosol] + H+ [cytosol] + Sodium [extracellular space] + Phosphate [cytosol] | several | 3.6.3.15, 3.6.3.7 | natA and natB | -
Ornithine transport in via proton symport | H+ [extracellular space] + L Ornithine [extracellular space] → H+ [cytosol] + L Ornithine [cytosol] | several | - | lysP | -
Propionate transport inout via proton symport | H+ [extracellular space] + Propionate (n-C3:0) [extracellular space] ⇌ H+ [cytosol] + Propionate (n-C3:0) [cytosol] | several | - | - | -
Diphosphate transport in via ABC system | ATP [cytosol] + H2O [cytosol] + Diphosphate [extracellular space] → ADP [cytosol] + H+ [cytosol] + Phosphate [cytosol] + Diphosphate [cytosol] | several | - | - | -
D O Phosphoserine transport inout via proton symport | H+ [extracellular space] + D-O-Phosphoserine [extracellular space] ⇌ H+ [cytosol] + D-O-Phosphoserine [cytosol] | several | - | - | -
O Phospho L serine transport in via proton symport | H+ [extracellular space] + O-Phospho-L-serine [extracellular space] ⇌ H+ [cytosol] + O-Phospho-L-serine [cytosol] | several | - | - | -
Raffinose transport in via proton symport | H+ [extracellular space] + Raffinose [extracellular space] → H+ [cytosol] + Raffinose [cytosol] | several | - | - | -
Riboflavin transport in via proton symport | H+ [extracellular space] + Riboflavin [extracellular space] ⇌ H+ [cytosol] + Riboflavin [cytosol] | several | - | - | -
L-rhamnose transport via proton symport | H+ [extracellular space] + L-Rhamnose [extracellular space] → H+ [cytosol] + L-Rhamnose [cytosol] | several | - | - | -
Ammonia reversible transport | Ammonium [extracellular space] ⇌ Ammonium [cytosol] | several | - | amtB | -
D-serine transport via proton symport | H+ [extracellular space] + D-Serine [extracellular space] ⇌ H+ [cytosol] + D-Serine [cytosol] | several | - | - | -
L serine reversible transport via proton symport | H+ [extracellular space] + L-Serine [extracellular space] → H+ [cytosol] + L-Serine [cytosol] | several | - | - | -
L sorbose reversible transport | L Sorbose [extracellular space] ⇌ L Sorbose [cytosol] | several | - | - | -
Phosphate transport via ABC system | ATP [cytosol] + H2O [cytosol] + Phosphate [extracellular space] → ADP [cytosol] + H+ [cytosol] + 2 Phosphate [cytosol] | several | 3.6.3.27 | pstA and pstBA and pstBB and pstC and pstS | -
Sulfate transport in via proton symport | H+ [extracellular space] + Sulfate [extracellular space] → H+ [cytosol] + Sulfate [cytosol] | several | - | ybaR or cysP or yvdB | -
Phosphate reversible transport via symport | H+ [extracellular space] + Phosphate [extracellular space] ⇌ H+ [cytosol] + Phosphate [cytosol] | several | - | pitB | -
Phosphate transport in/out via three Na+ symporter | 3 Sodium [extracellular space] + Phosphate [extracellular space] → 3 Sodium [cytosol] + Phosphate [cytosol] | several | - | yqeW | -
Nitrate transport in via proton symport | H+ [extracellular space] + Nitrate [extracellular space] → H+ [cytosol] + Nitrate [cytosol] | several | - | nasA | -
Succinate transport via proton symport | H+ [extracellular space] + Succinate [extracellular space] ⇌ H+ [cytosol] + Succinate [cytosol] | several | - | maeS or dctP | -
Pantothenate reversible transport via proton symport | H+ [extracellular space] + (R)-Pantothenate [extracellular space] ⇌ H+ [cytosol] + (R)-Pantothenate [cytosol] | several | - | vbfA | -
D sorbitol transport in via proton symport | H+ [extracellular space] + D-Sorbitol [extracellular space] → H+ [cytosol] + D-Sorbitol [cytosol] | several | - | gutP | -
Urate permease | H+ [extracellular space] + Urate [extracellular space] → H+ [cytosol] + Urate [cytosol] | several | - | pucK or pucJ | -
L proline reversible transport via proton symport | H+ [extracellular space] + L-Proline [extracellular space] → H+ [cytosol] + L-Proline [cytosol] | several | - | opuE or ytnA or putP or yodF | -
Spermidine transport in via proton antiport | H+ [extracellular space] + Spermidine [cytosol] → H+ [cytosol] + Spermidine [extracellular space] | several | - | blt | -
Puromycin efflux  via ABC system | ATP [cytosol] + H2O [cytosol] + Puromycin [cytosol] → ADP [cytosol] + H+ [cytosol] + Phosphate [cytosol] + Puromycin [extracellular space] | several | - | mdr | -
Thioglycolate transport via ABC system | ATP [cytosol] + H2O [cytosol] + Thioglycolate [extracellular space] → ADP [cytosol] + H+ [cytosol] + Phosphate [cytosol] + Thioglycolate [cytosol] | several | - | - | -
Thymine transport inout via proton symport | H+ [extracellular space] + Thymine [extracellular space] ⇌ H+ [cytosol] + Thymine [cytosol] | several | - | - | -
L threonine reversible transport via proton symport | H+ [extracellular space] + L-Threonine [extracellular space] → H+ [cytosol] + L-Threonine [cytosol] | several | - | - | -
Urea transport via facilitate diffusion | Urea [extracellular space] ⇌ Urea [cytosol] | several | - | - | -
TMP transport inout via proton symport | H+ [extracellular space] + Trimetaphosphate [extracellular space] ⇌ H+ [cytosol] + Trimetaphosphate [cytosol] | several | - | - | -
L tyrosine reversible transport via proton symport | H+ [extracellular space] + L-Tyrosine [extracellular space] ⇌ H+ [cytosol] + L-Tyrosine [cytosol] | several | - | - | -
UMP transport in via proton symport | H+ [extracellular space] + UMP [extracellular space] ⇌ H+ [cytosol] + UMP [cytosol] | several | - | - | -
Sulfoacetate transport via ABC system | ATP [cytosol] + H2O [cytosol] + Sulfoacetate [extracellular space] → ADP [cytosol] + H+ [cytosol] + Phosphate [cytosol] + Sulfoacetate [cytosol] | several | - | ssuA and ssuB and ssuC | -
Taurine transport via ABC system | ATP [cytosol] + H2O [cytosol] + Taurine C2H7NO3S [extracellular space] → ADP [cytosol] + H+ [cytosol] + Phosphate [cytosol] + Taurine C2H7NO3S [cytosol] | several | 3.6.3.36 | ssuA and ssuB and ssuC | -
Thymidine transport in via proton symport | H+ [extracellular space] + Thymidine [extracellular space] → H+ [cytosol] + Thymidine [cytosol] | several | - | nupG or nupC or yutK | -
L tryptophan reversible transport via proton symport | H+ [extracellular space] + L-Tryptophan [extracellular space] → H+ [cytosol] + L-Tryptophan [cytosol] | several | - | trpP | -
Cytidine transport in via proton symport | Cytidine [extracellular space] + H+ [extracellular space] → Cytidine [cytosol] + H+ [cytosol] | several | - | nupG or nupC or yutK | -
Glycine betaine transport via ABC system | ATP [cytosol] + Glycine betaine [extracellular space] + H2O [cytosol] → ADP [cytosol] + Glycine betaine [cytosol] + H+ [cytosol] + Phosphate [cytosol] | several | - | (opuAA and opuAB and opuAC) or (opuCA and opuCB and opuCC and opuCD) | -
4 aminobutyrate reversible transport in via proton symport | 4-Aminobutanoate [extracellular space] + H+ [extracellular space] → 4-Aminobutanoate [cytosol] + H+ [cytosol] | several | - | gabP | -
Beta Alanine transport in via proton symport | Beta-Alanine [extracellular space] + H+ [extracellular space] → Beta-Alanine [cytosol] + H+ [cytosol] | several | - | gabP | -
Xanthosine transport in via proton symport | H+ [extracellular space] + Xanthosine [extracellular space] ⇌ H+ [cytosol] + Xanthosine [cytosol] | several | - | yxlA | -
D-xylose transport in via proton symport | H+ [extracellular space] + D-Xylose [extracellular space] → H+ [cytosol] + D-Xylose [cytosol] | several | - | araE | -
Uridine transport in via proton symport | H+ [extracellular space] + Uridine [extracellular space] → H+ [cytosol] + Uridine [cytosol] | several | - | nupC or yutK or nupG | -
L valine reversible transport via proton symport | H+ [extracellular space] + L-Valine [extracellular space] → H+ [cytosol] + L-Valine [cytosol] | several | - | brnQ or (azlC and azlD) or braB | -
Uracil transport in via proton symport | H+ [extracellular space] + Uracil [extracellular space] ⇌ H+ [cytosol] + Uracil [cytosol] | several | - | pyrP or pucI | -
Xanthine transport in via proton symport | H+ [extracellular space] + Xanthine [extracellular space] ⇌ H+ [cytosol] + Xanthine [cytosol] | several | - | pbuX | -
Dipeptide transport via ABC system  met ala | ATP [cytosol] + H2O [cytosol] + Met L ala L [extracellular space] → ADP [cytosol] + H+ [cytosol] + Met L ala L [cytosol] + Phosphate [cytosol] | several | - | dppB and dppC and dppD and dppE | -
Dipeptide transport via ABC system  gly asp | ATP [cytosol] + Gly asp L [extracellular space] + H2O [cytosol] → ADP [cytosol] + Gly asp L [cytosol] + H+ [cytosol] + Phosphate [cytosol] | several | - | dppB and dppC and dppD and dppE | -
Dipeptide transport via ABC system  gly pro L | ATP [cytosol] + Gly pro L [extracellular space] + H2O [cytosol] → ADP [cytosol] + Gly pro L [cytosol] + H+ [cytosol] + Phosphate [cytosol] | several | - | dppB and dppC and dppD and dppE | -
Dipeptide transport via ABC system  cgly | ATP [cytosol] + Cys Gly [extracellular space] + H2O [cytosol] → ADP [cytosol] + Cys Gly [cytosol] + H+ [cytosol] + Phosphate [cytosol] | several | - | dppB and dppC and dppD and dppE | -
Dipeptide transport via ABC system  ala gln | Ala Gln [extracellular space] + ATP [cytosol] + H2O [cytosol] → ADP [cytosol] + Ala Gln [cytosol] + H+ [cytosol] + Phosphate [cytosol] | several | - | dppB and dppC and dppD and dppE | -
Dipeptide transport via ABC system  ala glu | Ala L glu L [extracellular space] + ATP [cytosol] + H2O [cytosol] → ADP [cytosol] + Ala L glu L [cytosol] + H+ [cytosol] + Phosphate [cytosol] | several | - | dppB and dppC and dppD and dppE | -
Dipeptide transport via ABC system  ala gly | L alanylglycine [extracellular space] + ATP [cytosol] + H2O [cytosol] → L alanylglycine [cytosol] + ADP [cytosol] + H+ [cytosol] + Phosphate [cytosol] | several | - | dppB and dppC and dppD and dppE | -
Dipeptide transport via ABC system  ala his | Ala His [extracellular space] + ATP [cytosol] + H2O [cytosol] → ADP [cytosol] + Ala His [cytosol] + H+ [cytosol] + Phosphate [cytosol] | several | - | dppB and dppC and dppD and dppE | -
Dipeptide transport via ABC system  ala leu | Ala Leu [extracellular space] + ATP [cytosol] + H2O [cytosol] → ADP [cytosol] + Ala Leu [cytosol] + H+ [cytosol] + Phosphate [cytosol] | several | - | dppB and dppC and dppD and dppE | -
Dipeptide transport via ABC system  ala thr | Ala L Thr L [extracellular space] + ATP [cytosol] + H2O [cytosol] → ADP [cytosol] + Ala L Thr L [cytosol] + H+ [cytosol] + Phosphate [cytosol] | several | - | dppB and dppC and dppD and dppE | -
Dipeptide transport via ABC system  gly asn | ATP [cytosol] + Gly asn L [extracellular space] + H2O [cytosol] → ADP [cytosol] + Gly asn L [cytosol] + H+ [cytosol] + Phosphate [cytosol] | several | - | dppB and dppC and dppD and dppE | -
Dipeptide transport via ABC system  gly gln | ATP [cytosol] + Gly Gln [extracellular space] + H2O [cytosol] → ADP [cytosol] + Gly Gln [cytosol] + H+ [cytosol] + Phosphate [cytosol] | several | - | dppB and dppC and dppD and dppE | -
Cytosine transport in via proton symport | Cytosine [extracellular space] + H+ [extracellular space] → Cytosine [cytosol] + H+ [cytosol] | several | - | yxlA | -
Inosine transport in via proton symport | H+ [extracellular space] + Inosine [extracellular space] ⇌ H+ [cytosol] + Inosine [cytosol] | several | - | yxlA | -
Methanesulfonate transport via ABC system | ATP [cytosol] + H2O [cytosol] + Methanesulfonate [extracellular space] → ADP [cytosol] + H+ [cytosol] + Methanesulfonate [cytosol] + Phosphate [cytosol] | several | - | ssuA and ssuB and ssuC | -
Isethionate transport via ABC system | ATP [cytosol] + H2O [cytosol] + Isethionate [extracellular space] → ADP [cytosol] + H+ [cytosol] + Isethionate [cytosol] + Phosphate [cytosol] | several | - | ssuA and ssuB and ssuC | -
Crotonobetaine transport in via ABC system | ATP [cytosol] + Crotonobetaine [extracellular space] + H2O [cytosol] → ADP [cytosol] + Crotonobetaine [cytosol] + H+ [cytosol] + Phosphate [cytosol] | several | - | opuCA and opuCB and opuCC and opuCD | -
Choline transport via ABC system | ATP [cytosol] + Choline [extracellular space] + H2O [cytosol] → ADP [cytosol] + Choline [cytosol] + H+ [cytosol] + Phosphate [cytosol] | several | - | (opuBA and opuBB and opuBC and opuBD) or (opuCA and opuCB and opuCC and opuCD) | -
Choline sulfate transport in via ABC system | ATP [cytosol] + Choline sulfate [extracellular space] + H2O [cytosol] → ADP [cytosol] + Choline sulfate [cytosol] + H+ [cytosol] + Phosphate [cytosol] | several | - | opuCA and opuCB and opuCC and opuCD | -
Ecotine transport in via ABC system | ATP [cytosol] + Ectoine [extracellular space] + H2O [cytosol] → ADP [cytosol] + Ectoine [cytosol] + H+ [cytosol] + Phosphate [cytosol] | several | - | opuCA and opuCB and opuCC and opuCD | -
Proline betaine transport in via ABC system | ATP [cytosol] + H2O [cytosol] + Proline betaine [extracellular space] → ADP [cytosol] + H+ [cytosol] + Phosphate [cytosol] + Proline betaine [cytosol] | several | 3.6.3.32 | (opuAA and opuAB and opuAC) or (opuCA and opuCB and opuCC and opuCD) | -
Dipeptide transport via ABC system  gly glu | ATP [cytosol] + Gly glu L [extracellular space] + H2O [cytosol] → ADP [cytosol] + Gly glu L [cytosol] + H+ [cytosol] + Phosphate [cytosol] | several | - | dppB and dppC and dppD and dppE | -
Dipeptide transport via ABC system  gly met | ATP [cytosol] + Gly Met [extracellular space] + H2O [cytosol] → ADP [cytosol] + Gly Met [cytosol] + H+ [cytosol] + Phosphate [cytosol] | several | - | dppB and dppC and dppD and dppE | -
Ferrichrome transport via ABC system | ATP [cytosol] + Ferrichrome C24H38FeN9O11 [extracellular space] + H2O [cytosol] → ADP [cytosol] + Ferrichrome C24H38FeN9O11 [cytosol] + H+ [cytosol] + Phosphate [cytosol] | several | - | (fecC and fecD and fecE and fecF) or (fhuB and fhuC and fhuD and fhuG) or (pbtN and pbtO and pbtP and pbtQ) | -
L methionine R oxide transport via ABC system | ATP [cytosol] + H2O [cytosol] + L methionine R oxide [extracellular space] → ADP [cytosol] + H+ [cytosol] + L methionine R oxide [cytosol] + Phosphate [cytosol] | several | - | (metQ and metP and metN) or (tcyJ and tcyK and tcyL and tcyM and tcyN) | -
Acetoin transport via ABC system | R Acetoin [extracellular space] + ATP [cytosol] + H2O [cytosol] → R Acetoin [cytosol] + ADP [cytosol] + H+ [cytosol] + Phosphate [cytosol] | several | - | ytrB and ytrC and ytrD and ytrE and ytrF | -
Acetoin efflux  via ABC system | R Acetoin [cytosol] + ATP [cytosol] + H2O [cytosol] → R Acetoin [extracellular space] + ADP [cytosol] + H+ [cytosol] + Phosphate [cytosol] | several | - | ytrB and ytrC and ytrD and ytrE and ytrF | -
Calcium efflux  via ABC system | ATP [cytosol] + Calcium [cytosol] + H2O [cytosol] → ADP [cytosol] + Calcium [extracellular space] + H+ [cytosol] + Phosphate [cytosol] | several | 3.6.3.8 | tcaB | -
Calcium transport inout via proton antiporter | Calcium [cytosol] + H+ [extracellular space] ⇌ Calcium [extracellular space] + H+ [cytosol] | several | - | chaA | -
Citrate transport in via Ca complex | Calcium [extracellular space] + Citrate [extracellular space] + H+ [extracellular space] → Calcium [cytosol] + Citrate [cytosol] + H+ [cytosol] | several | - | citM or citH | -
Cadminum transport out via antiport | Cadmium [cytosol] + H+ [extracellular space] + Potassium [extracellular space] → Cadmium [extracellular space] + H+ [cytosol] + Potassium [cytosol] | several | - | czcD | -
Potassium transport out via proton antiport | H+ [extracellular space] + Potassium [cytosol] → H+ [cytosol] + Potassium [extracellular space] | several | - | mrpB or mrpG or mrpA or mrpC or mrpD or mrpF | -
Potassium reversible transport  via proton symport | H+ [extracellular space] + Potassium [extracellular space] → H+ [cytosol] + Potassium [cytosol] | several | - | (ktrA and ktrB) or (ktrC and ktrD) or yrdP | -
Potassium transport via uniport (facilitated diffusion) | Potassium [extracellular space] ⇌ Potassium [cytosol] | several | - | kbfO | -
Zinc transport out via antiport | H+ [extracellular space] + Potassium [extracellular space] + Zinc [cytosol] → H+ [cytosol] + Potassium [cytosol] + Zinc [extracellular space] | several | - | czcD | -
Zinc transport via ABC system | ATP [cytosol] + H2O [cytosol] + Zinc [extracellular space] → ADP [cytosol] + H+ [cytosol] + Phosphate [cytosol] + Zinc [cytosol] | several | 3.6.3.5 | znuA and znuC and znuB | -
Citrate transport in via Zn complex | Citrate [extracellular space] + H+ [extracellular space] + Zinc [extracellular space] → Citrate [cytosol] + H+ [cytosol] + Zinc [cytosol] | several | - | citM | -
Citrate transport in via Mg complex | Citrate [extracellular space] + H+ [extracellular space] + Magnesium [extracellular space] → Citrate [cytosol] + H+ [cytosol] + Magnesium [cytosol] | several | - | citM | -
Magnesium transport in/out via permease (no H+) | Magnesium [cytosol] ⇌ Magnesium [extracellular space] | several | - | mgtE or yfjQ or yqxL | -
Isocitrate transport in via Mg complex | H+ [extracellular space] + Isocitrate [extracellular space] + Magnesium [extracellular space] → H+ [cytosol] + Isocitrate [cytosol] + Magnesium [cytosol] | several | - | citM | -
L methionine transport out via proton antiport | H+ [extracellular space] + L-Methionine [cytosol] → H+ [cytosol] + L-Methionine [extracellular space] | several | - | - | -
L-methionine transport via ABC system | ATP [cytosol] + H2O [cytosol] + L-Methionine [extracellular space] → ADP [cytosol] + H+ [cytosol] + L-Methionine [cytosol] + Phosphate [cytosol] | several | - | (metQ and metP and metN) or (tcyJ and tcyK and tcyL and tcyM and tcyN) | -
L lactate reversible transport via proton symport | H+ [extracellular space] + L-Lactate [extracellular space] ⇌ H+ [cytosol] + L-Lactate [cytosol] | several | - | lctP or lutP | -
Malate HNa lactate antiporter | 2 H+ [extracellular space] + L-Lactate [cytosol] + L-Malate [extracellular space] + Sodium [cytosol] → 2 H+ [cytosol] + L-Lactate [extracellular space] + L-Malate [cytosol] + Sodium [extracellular space] | several | - | mleN | -
Nitrite transport in via proton symport, reversible | H+ [extracellular space] + Nitrite [extracellular space] → H+ [cytosol] + Nitrite [cytosol] | several | - | nirC | -
Nitrite transport out via proton antiport | H+ [extracellular space] + Nitrite [cytosol] → H+ [cytosol] + Nitrite [extracellular space] | several | - | narK or nirC | -
D-ribose transport via ABC system | ATP [cytosol] + H2O [cytosol] + D-Ribose [extracellular space] → ADP [cytosol] + H+ [cytosol] + Phosphate [cytosol] + D-Ribose [cytosol] | several | 3.6.3.17 | rbsA and rbsB and rbsC and rbsD | -
D ribose transport out via ABC system | ATP [cytosol] + H2O [cytosol] + D-Ribose [cytosol] → ADP [cytosol] + H+ [cytosol] + Phosphate [cytosol] + D-Ribose [extracellular space] | several | - | rbsA and rbsB and rbsC and rbsD | -